Drug: Flubendazole (USAN/INN)
KEGG drug D04200

[Properties]
- Formula: C16H12FN3O3
- Exact mass: 313.0863
- Mol weight: 313.28

[Efficacy]
- Antiprotozoal

[Classification]
- Anatomical Therapeutic Chemical (ATC) classification > P ANTIPARASITIC PRODUCTS, INSECTICIDES AND REPELLENTS > P02 ANTHELMINTICS > P02C ANTINEMATODAL AGENTS > P02CA Benzimidazole derivatives > P02CA05 Flubendazole
- Antimicrobials > Antiparasitics > Antinematodal agents > Benzimidazole derivatives

[Comment]
- Benzimidazole derivative
- veterinary medicine
- ATC code: P02CA05

[Cross-references]
- CAS: 31430-15-6
- PubChem: 47206146
- ChEBI: 77095
- LigandBox: D04200
- J-GLOBAL: J20.325D
